Organism: Bacillus cytotoxicus (strain DSM 22905 / CIP 110041 / 391-98 / NVH 391-98)

Member: D-alanine--D-alanine ligase, gene ddl (Bcer98_0232), UniProt A7GKE0, EC 6.3.2.4
  2 D-alanine + ATP = D-alanyl-D-alanine + ADP + phosphate + H(+) [RHEA:11224]
  Cofactors: Mg(2+), Mn(2+)
  Location: Cytoplasm
  Function: Cell wall formation.
  Evidence for the pathway: by sequence model
Member: Phospho-N-acetylmuramoyl-pentapeptide-transferase, gene mraY (Bcer98_2563), UniProt A7GRN9, EC 2.7.8.13
  UDP-N-acetyl-alpha-D-muramoyl-L-alanyl-gamma-D-glutamyl-meso-2,6-diaminopimeloyl-D-alanyl-D-alanine + di-trans,octa-cis-undecaprenyl phosphate = di-trans,octa-cis-undecaprenyl diphospho-N-acetyl-alpha-D-muramoyl-L-alanyl-D-glutamyl-meso-2,6-diaminopimeloyl-D-alanyl-D-alanine + UMP [RHEA:28386]
  Cofactors: Mg(2+)
  Location: Cell membrane; Multi-pass membrane protein
  Evidence for the pathway: by sequence model
Member: UDP-N-acetylmuramate--L-alanine ligase, gene murC (Bcer98_3349), UniProt A7GTV6, EC 6.3.2.8
  UDP-N-acetyl-alpha-D-muramate + L-alanine + ATP = UDP-N-acetyl-alpha-D-muramoyl-L-alanine + ADP + phosphate + H(+) [RHEA:23372]
  Location: Cytoplasm
  Evidence for the pathway: by sequence model
Member: UDP-N-acetylmuramoylalanine--D-glutamate ligase, gene murD (Bcer98_2562), UniProt A7GRN8, EC 6.3.2.9
  UDP-N-acetyl-alpha-D-muramoyl-L-alanine + D-glutamate + ATP = UDP-N-acetyl-alpha-D-muramoyl-L-alanyl-D-glutamate + ADP + phosphate + H(+) [RHEA:16429]
  Location: Cytoplasm
  Evidence for the pathway: by sequence model
Member: UDP-N-acetylglucosamine--N-acetylmuramyl-(pentapeptide) pyrophosphoryl-undecaprenol N-acetylglucosamine transferase, gene murG (Bcer98_2560), UniProt A7GRN6, EC 2.4.1.227
  di-trans,octa-cis-undecaprenyl diphospho-N-acetyl-alpha-D-muramoyl-L-alanyl-D-glutamyl-meso-2,6-diaminopimeloyl-D-alanyl-D-alanine + UDP-N-acetyl-alpha-D-glucosamine = di-trans,octa-cis-undecaprenyl diphospho-[N-acetyl-alpha-D-glucosaminyl-(1->4)]-N-acetyl-alpha-D-muramoyl-L-alanyl-D-glutamyl-meso-2,6-diaminopimeloyl-D-alanyl-D-alanine + UDP + H(+) [RHEA:31227]
  Location: Cell membrane; Peripheral membrane protein; Cytoplasmic side
  Function: Cell wall formation. Catalyzes the transfer of a GlcNAc subunit on undecaprenyl-pyrophosphoryl-MurNAc-pentapeptide (lipid intermediate I) to form undecaprenyl-pyrophosphoryl-MurNAc-(pentapeptide)GlcNAc (lipid intermediate II).
  Evidence for the pathway: by sequence model

Pathway: peptidoglycan biosynthesis (cell wall biogenesis) in Bacillus cytotoxicus (strain DSM 22905 / CIP 110041 / 391-98 / NVH 391-98).
